Ortholog: thiamine-phosphate pyrophosphorylase
KEGG ortholog K00788
Symbol: thiE
EC: 2.5.1.3

Reactions catalysed
4-Amino-5-hydroxymethyl-2-methylpyrimidine diphosphate + 4-Methyl-5-(2-phosphooxyethyl)thiazole <=> Diphosphate + Thiamin monophosphate (R03223)
4-Amino-5-hydroxymethyl-2-methylpyrimidine diphosphate + 2-(2-Carboxy-4-methylthiazol-5-yl)ethyl phosphate <=> Thiamin monophosphate + Diphosphate + CO2 (R10712)

Pathways
Thiamine metabolism (map00730)
Metabolic pathways (map01100)
Biosynthesis of cofactors (map01240)

Modules
Thiamine biosynthesis, prokaryotes, AIR (+ DXP/tyrosine) => TMP/TPP (M00127)
Thiamine biosynthesis, prokaryotes, AIR (+ DXP/glycine) => TMP/TPP (M00895)
Thiamine biosynthesis, archaea, AIR (+ NAD+) => TMP/TPP (M00896)
Thiamine salvage pathway, HMP/HET => TMP (M00899)

Functional classification
Enzymes > 2. Transferases > 2.5  Transferring alkyl or aryl groups, other than methyl groups > 2.5.1  Transferring alkyl or aryl groups, other than methyl groups (only sub-subclass identified to date) > 2.5.1.3  thiamine phosphate synthase

Genes in model organisms
Escherichia coli K-12 MG1655: thiE
Bacillus subtilis subsp. subtilis 168: thiE
Mycobacterium tuberculosis H37Rv: thiE
Pseudomonas aeruginosa PAO1: thiE
Synechocystis sp. PCC 6803: thiE

Cross-references
COG: COG0352
GO: 0004789

References
Vander Horn PB et al. Structural genes for thiamine biosynthetic enzymes (thiCEFGH) in Escherichia coli K-12. J Bacteriol 175:982-92 (1993) PMID:8432721
Muller IB et al. The vitamin B1 metabolism of Staphylococcus aureus is controlled at enzymatic and transcriptional levels. PLoS One 4:e7656 (2009) doi:10.1371/journal.pone.0007656
